# Peptide YY
KEGG compound C16118

[Properties]
  Sequence: Tyr Pro Ile Lys Pro Glu Ala Pro Gly Glu Asp Ala Ser Pro Glu Glu Leu Asn Arg Tyr Tyr Ala Ser Leu Arg His Tyr Leu Asn Leu Val Thr Arg Gln Arg Tyr-NH2
  Type: Peptide
  Organism: Homo sapiens

[Classification]
  Compounds with biological roles > Hormones and transmitters > Peptide hormones > Peptide YY
  Bioactive peptides > Non-endocrine glands secretion peptides > Gut peptide

[Cross-references]
  PubChem: 47205428
  NIKKAJI: J342.160K
